A biosynthetic gene cluster
Organism: Grimontia marina (NCBI taxon 646534)
Biosynthetic class: ribosomal, RiPP
Locus: FIZY01000027.1, positions 1-16259. Evidence linking the locus to the compound: Heterologous expression
Annotation: completeness unknown, quality questionable.

Genes, in cluster order
- apxIB_3 (GMA8713_02904, CZF83999.1): Toxin RTX-I translocation ATP-binding protein. predicted role: transport; domains Peptidase_C39
- cvaA (GMA8713_02905, CZF84002.1): Colicin V secretion protein CvaA
- GMA8713_02906 (CZF84004.1): RimK-like ATP-grasp domain protein. predicted role: biosynthetic, additional; domains RimK
- GMA8713_02907 (CZF84007.1): hypothetical protein
- GMA8713_02908 (CZF84009.1): hypothetical protein. predicted role: biosynthetic; domains mvd
- dat (GMA8713_02909, CZF84011.1): Diaminobutyrate--2-oxoglutarate aminotransferase. predicted role: biosynthetic, additional; domain order Aminotran_3 - Beta_elim_lyase; EC 2.6.1.76
- GMA8713_02910 (CZF84014.1): Carboxynorspermidine synthase. EC 1.5.1.43
- nspC (GMA8713_02911, CZF84017.1): Carboxynorspermidine/carboxyspermidine decarboxylase. predicted role: biosynthetic, additional; domains Orn_DAP_Arg_deC; EC 4.1.1.96
- GMA8713_02912 (CZF84020.1): hypothetical protein
- GMA8713_02913 (CZF84022.1): DNA alkylation repair enzyme
- GMA8713_02914 (CZF84024.1): Chitinase class I

References: PMID 32300852

This cluster makes grimoviridin (MIBiG BGC0002382).

Compounds
- grimoviridin: SMILES CC[C@H](C)[C@H](N)C(=O)N[C@@H](C)C(=O)N[C@@H]1C(=O)N[C@@H](CCCNC(=N)N)C(=O)N[C@H]2CCCCCNC(=O)CC[C@@H](C(=O)NCC(=O)N[C@H](CC3=CC=CC=C3)C(=O)N[C@H](CO)C(=O)O)NC(=O)[C@@H]3CC(=O)OC[C@H](NC(=O)[C@@H]4CCCN4C(=O)[C@H](C)NC2=O)C(=O)N[C@@H](CC(=O)O[C@@H]1C)C(=O)N[C@@H](CC(=O)O)C(=O)N3; database ids npatlas:NPA032940